Model depicting the potential impact of Grx1 on prolonging activation of NFKB
Activation of the glutaredoxin-1 gene by Nuclear Factor kappa B enhances signaling. Scott W. Aesif, et al. Free Radic Biol Med. ;51(6):1249-1257. PMC3181077, F7

Model depicting the potential impact of Grx1 on prolonging activation of NF-κB. In response to stimulation with LPS, S-glutathionylation (PSSG) of IKKβ is important to shut down the activity of NF-κB. Activation of the Glrx1 gene via canonical NF-κB activation prevents the accumulation of IKKβ-SSG, thereby prolonging activation of the NF-κB pathway, and the production of pro-inflammatory mediators. Note that Grx1-catalyzed deglutathionylation results in the formation of protein sulfhydryl groups (P-SH). It is plausible that in addition to IKKβ, other members of the NF-κB pathway are regulated via S-glutathionylation and Grx1-catalyzed deglutationylation (not shown).

Text mining of the figure suggests these Homo sapiens genes: NFKB1, IKBKB, IRF6
